Olfr867 (MGI:MGI:3030701)
GO-CAM causal activity model. Organism: Mus musculus.

Annotated activities:
- Or7d11 acts causally upstream of or within sensory perception of smell [sequence alignment: PMID 14611657]
- Or7d11 acts causally upstream of or within G protein-coupled receptor signaling pathway [sequence alignment: PMID 14611657]
- Or7d11 has olfactory receptor activity [sequence alignment: PMID 14611657]
Other statements:
- Or7d11 (located in membrane) [sequence alignment: PMID 14611657]